minalrestat
Rattus norvegicus, Comparative Toxicogenomics Database, MeSH C473212

Minalrestat results in decreased activity of protein:
- Akr1b15 (PMID 18845131)
